Type: protein
Organism: Homo sapiens

Curated causal relations that act on it:
WWTR1 (WW domain-containing transcription regulator protein 1) up-regulates [this protein] by binding.
  Evidence (PMID 19010321; Homo sapiens, lung): Taz is a coactivator for [this protein] and ttf-1, two transcription factors involved in thyroid differentiation. / we show that this interaction leads to a significant enhancement of the transcriptional activity of [this protein] and ttf-1 on the thyroglobulin promoter thus suggesting a role of taz in the control of genes involved in thyroid development and differentiation.

SMAD3 (SMAD family member 3) down-regulates the activity of [this protein] by binding.
  Evidence (PMID 14623893; Homo sapiens): DNA Binding Activity of [this protein] to the NIS Promoter Is Reduced by Smad3. TGF-β decreases [this protein] DNA binding to the NIS promoter and also found a physical interaction between [this protein] and Smad3.

TGFB1 (Transforming growth factor beta-1 proprotein) down-regulates the activity of [this protein] by binding.
  Evidence (PMID 14623893; Homo sapiens): DNA Binding Activity of [this protein] to the NIS Promoter Is Reduced by Smad3. TGF-β decreases [this protein] DNA binding to the NIS promoter and also found a physical interaction between [this protein] and Smad3.

Regulated entity: PAX8
Identifier: Q06710
Protein name: Paired box protein Pax-8